GWT1 (SGD:S000003627)
GO-CAM causal activity model. Organism: Saccharomyces cerevisiae S288C.

Annotated activities:
- GWT1 has glucosaminyl-phosphatidylinositol O-acyltransferase activity [mutant phenotype: PMID 16361252]
- GWT1 acts in GPI anchor biosynthetic process [direct assay: PMID 12714589]
Other statements:
- GWT1 (located in endoplasmic reticulum) [high throughput direct assay: PMID 26928762]
- GWT1 (located in membrane) [direct assay: PMID 21367863]
- GWT1 (located in nuclear outer membrane-endoplasmic reticulum membrane network) [high throughput direct assay: PMID 14690591]